Relations of Homo sapiens MIR935 in Comparative Toxicogenomics Database, through Pathway Commons

MIR935 is affected by Silver [PMID 24974767]; birabresib [PMID 30076183]; sodium arsenite [PMID 34032870].